L-Alanine + Glyoxylic acid = Pyruvic acid + Glycine ( Glycolysis and Gluconeogenesis )
Source: INOH, through Pathway Commons. Organism: Homo sapiens.
Genes (2): AGXT, AGXT2
Small molecules (4): L-alanine; Pyruvic acid; glycine; glyoxylic acid
These relations were computed from reaction records, so a cited paper may support only one of the underlying steps. Where INOH names a whole class, such as kinases, every member is listed, tested or not.

Binary relations derived from the pathway's reactions:
- Each of Pyruvic acid, glycine is consumed under control of AGXT, AGXT2.
- glyoxylic acid is consumed under control of AGXT2; AGXT [PMID 1703535, 2363689, 3416563, 12899834, 15802217].
- L-alanine is consumed under control of AGXT2 [PMID 9038835, 9783918, 15240345]; AGXT [PMID 1703535, 9038835, 9783918].
- Each of Pyruvic acid, glycine is used to produce L-alanine, glyoxylic acid.
- glyoxylic acid is used to produce Pyruvic acid, glycine.
- L-alanine is used to produce Pyruvic acid; glycine [PMID 1703535, 9038835, 9783918, 15240345].
- AGXT controls production of Pyruvic acid, glyoxylic acid; glycine [PMID 1703535, 9038835, 9783918]; L-alanine [PMID 9783918, 10960483].
- AGXT2 controls production of L-alanine, Pyruvic acid, glyoxylic acid; glycine [PMID 9038835, 9783918, 15240345].
- Pyruvic acid reacts with glycine.
- glyoxylic acid reacts with L-alanine.